Type: protein
Organism: Homo sapiens

Targets:
- [this protein] up-regulates the activity of ERBB3 by phosphorylation. PMID 22439932
- [this protein] up-regulates SRC by phosphorylation. PMID 22439932

Regulator: ROR1
Identifier: Q01973
Protein name: Inactive tyrosine-protein kinase transmembrane receptor ROR1